Coenzyme A biosynthesis in Salmonella typhimurium (strain LT2 / SGSC1412 / ATCC 700720)

Class: Cofactor biosynthesis

Sub-pathway: CoA from (R)-pantothenate
Step 1 of 5: Pantothenate kinase, gene coaA (STM4139), UniProt Q9L9K3, EC 2.7.1.33
  (R)-pantothenate + ATP = (R)-4'-phosphopantothenate + ADP + H(+) [RHEA:16373]
  Location: Cytoplasm
Step 4 of 5: Phosphopantetheine adenylyltransferase, gene coaD (STM3725), UniProt Q8ZL48, EC 2.7.7.3
  (R)-4'-phosphopantetheine + ATP + H(+) = 3'-dephospho-CoA + diphosphate [RHEA:19801]
  Cofactors: Mg(2+)
  Location: Cytoplasm
  Evidence for the pathway: by sequence model
Step 5 of 5: Dephospho-CoA kinase, gene coaE (STM0140), UniProt P63828, EC 2.7.1.24
  3'-dephospho-CoA + ATP = ADP + CoA + H(+) [RHEA:18245]
  Location: Cytoplasm
  Function: Catalyzes the phosphorylation of the 3'-hydroxyl group of dephosphocoenzyme A to form coenzyme A.
  Evidence for the pathway: by sequence model
